CD33
Organism: Homo sapiens
Protein name: Myeloid cell surface antigen CD33

Receptors in cell-cell communication lists:
1. IFNGR1 (Interferon gamma receptor 1): listed by Cellinker (via LIANA)
2. KIRREL3 (Kin of IRRE-like protein 3): listed by Cellinker (via LIANA)
3. MAG (Myelin-associated glycoprotein): listed by Cellinker (via LIANA)
4. SIGLEC1 (Sialoadhesin): listed by Cellinker (via LIANA)
5. SIGLEC10 (Sialic acid-binding Ig-like lectin 10): listed by Cellinker (via LIANA)